A pathway curated in 195 organisms.

- Phenylalanine ammonia-lyase hkm12 (EC 4.3.1.24), 1 protein: L-phenylalanine = (E)-cinnamate + NH4(+)
- Oxidase hkm6 (EC 1.14.-.-), 1 protein
- Cytochrome P450 monooxygenase hmp1 (EC 1.-.-.-), 1 protein
- Glutathione S-transferase hmp2 (EC 2.5.1.18), 1 protein: RX + glutathione = an S-substituted glutathione + a halide anion + H(+)
- Non-reducing polyketide synthase hmp3 (EC 2.3.1.-), 1 protein
- Hypothemycin biosynthesis cluster protein hpm4, 1 protein
- O-methyltransferase hmp5 (EC 2.1.1.-), 1 protein
- FAD-binding monooxygenase hmp7 (EC 1.14.13.-), 1 protein
- Reducing polyketide synthase hmp8 (EC 2.3.1.-), 1 protein
- FAD-linked oxidoreductase hmp9 (EC 1.-.-.-), 1 protein
- Short-chain dehydrogenase/reductase iacC (EC 1.1.1.-), 1 protein
- Dehydratase iacD (EC 1.-.-.-), 1 protein
- Prenyltransferase iacE (EC 2.5.1.-), 1 protein: siccayne + dimethylallyl diphosphate = pestalodiol + diphosphate
- Oxidoreductase iacF (EC 1.-.-.-), 1 protein
- Short-chain dehydrogenase/reductase iacG (EC 1.1.1.-), 1 protein
- FAD-linked oxidoreductase iacH (EC 1.-.-.-), 1 protein
- Short-chain dehydrogenase/reductase iacJ (EC 1.1.1.-), 1 protein
- Non-reducing polyketide synthase ptaA (EC 2.3.1.-), 1 protein: holo-[ACP] + 8 malonyl-CoA + 8 H(+) = (3R)-atrochrysone 2-carbonyl-[ACP] + 8 CO2 + 8 CoA + 2 H2O
- Lactamase-like protein ptaB (EC 3.1.2.-), 1 protein: (3R)-atrochrysone 2-carbonyl-[ACP] + H2O = (3R)-atrochrysone 2-carboxylate + holo-[ACP] + H(+)
- Anthrone oxygenase ptaC (EC 1.-.-.-), 1 protein
- Probable decarboxylase ptaD (EC 1.-.-.-), 1 protein
- Oxidoreductase ptaE (EC 1.-.-.-), 1 protein
- Oxidoreductase ptaF (EC 1.-.-.-), 1 protein
- Monooxygenase ptaG (EC 1.-.-.-), 1 protein
- Methyltransferase ptaH (EC 2.1.1.-), 1 protein
- Methyltransferase ptaI (EC 2.1.1.-), 1 protein
- Baeyer-Villiger oxidase ptaJ (EC 1.-.-.-), 1 protein
- Oxydoreductase ptaK (EC 1.-.-.-), 1 protein
- Oxidoreductase ptaL (EC 1.-.-.-), 1 protein
- Flavin-dependent halogenase ptaM (EC 1.14.14.-), 1 protein
- AMP-binding domain-containing enzyme iboA (EC 6.2.-.-), 1 protein
- Cytochrome P450 monooxygenase iboC (EC 1.-.-.-), 1 protein
- Decarboxylase iboD (EC 4.1.1.-), 1 protein
- Flavin-containing monooxygenase iboF (EC 1.8.-.-), 1 protein
- Cystathionine gamma-synthase-like enzyme iboG1 (EC 4.4.-.-), 1 protein
- Cystathionine gamma-synthase-like enzyme iboG2 (EC 4.4.-.-), 1 protein
- 2-oxoglutarate-dependent dioxygenase iboH (EC 1.14.11.76), 1 protein: L-glutamate + 2-oxoglutarate + O2 = (3R)-3-hydroxy-L-glutamate + succinate + CO2
- Atromentin synthetase invA1 (EC 6.4.1.10), 1 protein: 2 3-(4-hydroxyphenyl)pyruvate + 2 ATP = atromentin + 2 AMP + 2 diphosphate + H(+)
- Atromentin synthetase invA2 (EC 6.4.1.10), 1 protein: 2 3-(4-hydroxyphenyl)pyruvate + 2 ATP = atromentin + 2 AMP + 2 diphosphate + H(+)
- Atromentin synthetase invA5 (EC 6.4.1.10), 1 protein: 2 3-(4-hydroxyphenyl)pyruvate + 2 ATP = atromentin + 2 AMP + 2 diphosphate + H(+)
- Terpene cyclase janA (EC 5.4.99.-), 1 protein
- Terpene cyclase janB (EC 4.2.3.-), 1 protein
- Prenyl transferase janC (EC 2.5.1.-), 1 protein
- Indole diterpene prenyltransferase janD (EC 2.5.1.-), 1 protein
- Geranylgeranyl pyrophosphate synthase janG (EC 2.5.1.-, 2.5.1.1, 2.5.1.29, 2.5.1.10), 1 protein: isopentenyl diphosphate + dimethylallyl diphosphate = (2E)-geranyl diphosphate + diphosphate; isopentenyl diphosphate + (2E)-geranyl diphosphate = (2E,6E)-farnesyl diphosphate + diphosphate; isopentenyl diphosphate + (2E,6E)-farnesyl diphosphate = (2E,6E,10E)-geranylgeranyl diphosphate + diphosphate
- Cytochrome P450 monooxygenase janJ (EC 1.-.-.-), 1 protein
- FAD-dependent monooxygenase janM (EC 1.-.-.-), 1 protein
- FAD-linked oxidoreductase janO (EC 1.1.1.-), 1 protein
- Cytochrome P450 monooxygenase janP (EC 1.-.-.-), 1 protein
- Cytochrome P450 monooxygenase janQ (EC 1.-.-.-), 1 protein
- O-methyltransferase kk1A (EC 2.1.1.-), 1 protein
- Nonribosomal peptide synthetase kk1B (EC 2.1.1.-, 6.3.2.-), 1 protein
- Putative amidase kk1C (EC 3.5.1.4), 1 protein: a monocarboxylic acid amide + H2O = a monocarboxylate + NH4(+)
- KK-1 biosynthesis cluster protein D, 1 protein
- Transcription factor kk1f, 1 protein
- ABC-type transporter kk1G, 1 protein
- D-lactate dehydrogenase kk1H (EC 1.1.1.-), 1 protein
- Delta-1-pyrroline-5-carboxylate reductase kk1I (EC 1.5.1.-), 1 protein
- Probable thioesterase KK1J (EC 3.1.-.-), 1 protein
- Nonribosomal peptide synthetase lcsA (EC 6.3.2.-), 1 protein
- Highly reducing polyketide synthase lcsB (EC 2.3.1.-), 1 protein
- Highly reducing polyketide synthase lcsC (EC 2.3.1.-), 1 protein
- Acyl-CoA ligase lcsD (EC 6.2.1.-), 1 protein
- Probable thioesterase lcsE (EC 3.1.-.-), 1 protein
- O-methyltransferase lcsG (EC 2.1.1.-), 1 protein
- Cytochrome P450 monooxygenase lcsI (EC 1.-.-.-), 1 protein
- Thioesterase lcsJ (EC 2.3.1.-), 1 protein
- Cytochrome P450 monooxygenase lcsK (EC 1.-.-.-), 1 protein
- Cytochrome P450 monooxygenase lcsN (EC 1.-.-.-), 1 protein
- Aminotransferase lcsP (EC 2.6.1.-), 1 protein
- Metal-dependent hydrolase lscR (EC 3.-.-.-), 1 protein
- Highly reducing polyketide synthase ltbA (EC 2.3.1.-), 1 protein
- NDP-glycosyltransferase ltbB (EC 2.4.1.-), 1 protein
- Methylthioalkylmalate synthase 1-1, chloroplastic (EC 2.3.3.17), 1 protein: 4-methylsulfanyl-2-oxobutanoate + acetyl-CoA + H2O = 2-(2-methylsulfanyl)ethylmalate + CoA + H(+)
- Methylthioalkylmalate synthase 1-2, chloroplastic (EC 2.3.3.17), 1 protein: 4-methylsulfanyl-2-oxobutanoate + acetyl-CoA + H2O = 2-(2-methylsulfanyl)ethylmalate + CoA + H(+)
- Multicopper oxidase MCE (EC 1.-.-.-), 1 protein: 4 monapinone A + O2 = 2 dinapinone A + 2 H2O; 4 monapinone E + O2 = 2 dinapinone E + 2 H2O
- Partially reducing polyketide synthase men1 (EC 2.3.1.-), 1 protein
- Non-reducing polyketide synthase men2 (EC 2.3.1.-), 1 protein
- Probable copper-dependent oxygenase M1 (EC 1.-.-.-), 1 protein
- Probable hydrolase M10 (EC 3.5.-.-), 1 protein
- NADP-dependent dehydrogenase M3 (EC 1.1.1.-), 1 protein
- Acyltransferase M4 (EC 2.3.1.-), 1 protein
- Probable carboxylesterase M8 (EC 3.1.1.1), 1 protein: a carboxylic ester + H2O = an alcohol + a carboxylate + H(+)
- Acyl-CoA ligase M9 (EC 6.2.1.-), 1 protein
- Oxidoreductase R1 (EC 1.-.-.-), 1 protein
- Oxidoreductase R2 (EC 1.-.-.-), 1 protein
- Citrate synthase-like protein (EC 2.3.3.-), 1 protein
- Acyltransferase R4 (EC 2.3.1.-), 1 protein
- Probable hydrolase R7 (EC 3.1.1.-), 1 protein
- Squalestatin hexaketide synthase (EC 2.3.1.-), 1 protein
- Methylphloroacetophenone oxidase (EC 1.-.-.-), 1 protein
- Hybrid PKS-NRPS synthetase mpsA (EC 2.3.1.-, 6.3.2.-), 1 protein
- Diels-Alderase mpsD (EC 5.5.1.-), 1 protein
- Cytochrome P450 monooxygenase mpsF (EC 1.-.-.-), 1 protein
- Trans-enoyl reductase mpsG (EC 1.-.-.-), 1 protein
- Methyltransferase/ribosomally synthesized type I borosin cyclic peptide precursor mroMa1 (EC 2.1.1.-), 1 protein
- Nonribosomal peptide synthetase nanA (EC 6.3.2.-), 1 protein
- Acetyltransferase nanB (EC 2.3.1.-), 1 protein
- Indoleamine 2,3-dioxygenase nanC (EC 1.13.11.52), 1 protein: D-tryptophan + O2 = N-formyl-D-kynurenine; L-tryptophan + O2 = N-formyl-L-kynurenine
- Prenyltransferase nanD (EC 2.5.1.-), 1 protein
- N-methyltransferase nanE (EC 2.1.1.-), 1 protein
- FAD-dependent monooxygenase nanF (EC 1.1.1.-), 1 protein
- Nonribosomal peptide synthetase nitA (EC 6.3.2.-), 1 protein
- Argininosuccinate synthetase-like protein nitB (EC 6.3.4.-), 1 protein
- Nonribosomal peptide synthetase nitC (EC 6.3.2.-), 1 protein
- Nonribosomal peptide synthetase sidE (EC 6.3.2.-), 1 protein
- Acyl-CoA ligase NRPS14 (EC 6.2.1.-), 1 protein
- Atrochrysone carboxylic acid synthase nsrB (EC 2.3.1.-), 1 protein: holo-[ACP] + 8 malonyl-CoA + 8 H(+) = (3R)-atrochrysone 2-carbonyl-[ACP] + 8 CO2 + 8 CoA + 2 H2O
- Atrochrysone carboxyl ACP thioesterase nsrC (EC 3.1.2.-), 1 protein: (3R)-atrochrysone 2-carbonyl-[ACP] + H2O = (3R)-atrochrysone 2-carboxylate + holo-[ACP] + H(+)
- Anthrone oxygenase nsrD (EC 1.10.3.-), 1 protein: emodin anthrone + O2 = emodin + H2O + H(+)
- Decarboxylase nsrE (EC 4.1.1.-), 1 protein: (3R)-atrochrysone 2-carboxylate + H(+) = (3R)-atrochrysone + CO2
- Baeyer-Villiger monooxygenase nsrF (EC 1.-.-.-), 1 protein
- Methyltransferase nsrG (EC 2.1.1.-), 1 protein
- Scytalone dehydratase-like protein nsrI (EC 4.2.1.-), 1 protein
- Short chain dehydrogenase/reductase nsrJ (EC 1.3.1.-), 1 protein
- FAD-dependent monooxygenase nsrK (EC 1.-.-.-), 1 protein
- Short chain dehydrogenase/reductase nsrO (EC 1.1.1.-), 1 protein
- Cytochrome P450 monooxygenase nsrP (EC 1.14.13.-), 1 protein
- Monooxygenase nsrQ (EC 1.-.-.-), 1 protein
- Oxidoreductase nsrR (EC 1.-.-.-), 1 protein
- Monooxygenase nsrS (EC 1.-.-.-), 1 protein
- UDP-glycosyltransferase 1 (EC 2.4.1.-), 1 protein: exophillate aglycone + UDP-alpha-D-glucose = exophillate + UDP + H(+)
- UDP-glycosyltransferase 2 (EC 2.4.1.-), 1 protein: exophillate + UDP-alpha-D-galactose = phaeomoniecin D + UDP + H(+)
- atrochrysone 6-O-methyltransferase (EC 2.1.1.404), 1 protein: (3R)-atrochrysone + S-adenosyl-L-methionine = (R)-torosachrysone + S-adenosyl-L-homocysteine + H(+)
- Atrochrysone carboxylic acid synthase PKS1 (EC 2.3.1.-), 1 protein: holo-[ACP] + 8 malonyl-CoA + 8 H(+) = (3R)-atrochrysone 2-carbonyl-[ACP] + 8 CO2 + 8 CoA + 2 H2O
- Atrochrysone carboxylic acid synthase PKS4 (EC 2.3.1.-), 1 protein: holo-[ACP] + 8 malonyl-CoA + 8 H(+) = (3R)-atrochrysone 2-carbonyl-[ACP] + 8 CO2 + 8 CoA + 2 H2O
- Unspecific peroxygenase (EC 1.11.2.7), 1 protein: 2 (R)-torosachrysone + H2O2 = phlegmacin + 2 H2O + H(+)
- Daphnetin O-methyltransferase 1 (EC 2.1.1.-), 1 protein: 7,8-dihydroxycoumarin + S-adenosyl-L-methionine = 7-hydroxy-8-methoxycoumarin + S-adenosyl-L-homocysteine + H(+)
- Cytochrome P450 monooxygenase opaB (EC 1.-.-.-), 1 protein
- FAD-dependent monooxygenase opaC (EC 1.-.-.-), 1 protein
- Epimerase opaE (EC 5.1.-.-), 1 protein
- O-methyltransferase opaF (EC 2.1.1.-), 1 protein
- Nonribosomal peptide synthetase pboA (EC 6.3.2.-), 1 protein
- O-acetyltransferase pboB (EC 2.3.1.-), 1 protein
- O-acyltransferase pboC (EC 2.3.1.-), 1 protein
- Flavin-dependent monooxygenase pboD (EC 1.14.13.-), 1 protein
- Nonribosomal peptide synthetase ucdA (EC 6.4.1.10), 1 protein: 2 3-(4-hydroxyphenyl)pyruvate + 2 ATP = atromentin + 2 AMP + 2 diphosphate + H(+)
- NADH-dependent oxidoreductase ucdB (EC 1.1.1.-), 1 protein
- O-methyltransferase ucdC (EC 2.1.1.-), 1 protein
- Flavin-dependent oxygenase ucdD (EC 1.14.-.-), 1 protein
- Prenyltransferase ucdE (EC 2.5.1.-), 1 protein
- L-tyrosine:2-oxoglutarate aminotransferase ucdG (EC 2.6.1.5), 1 protein: L-tyrosine + 2-oxoglutarate = 3-(4-hydroxyphenyl)pyruvate + L-glutamate
- Hybrid PKS-NRPs synthetase opdA (EC 2.3.1.-, 6.3.2.-), 1 protein
- Cytochrome P450 monooxygenase opdB (EC 1.-.-.-), 1 protein
- Trans-enoyl reductase opdC (EC 1.-.-.-), 1 protein
- FAD-dependent monooxygenase opdD (EC 1.-.-.-), 1 protein
- Cytochrome P450 monooxygenase opdE (EC 1.-.-.-), 1 protein
- Short chain dehydrogenase opdN (EC 1.1.1.-), 1 protein
- Phomenoic acid biosynthesis cluster cytochrome P450 monooxygenase (EC 1.-.-.-), 1 protein
- Highly reducing polyketide synthase PKS2 (EC 2.3.1.-), 1 protein
- Zinc-type alcohol dehydrogenase-like protein YogA (EC 1.-.-.-), 1 protein
- Monooxygenase penA (EC 1.-.-.-), 1 protein
- Cytochrome P450 monooxygenase penB (EC 1.-.-.-), 1 protein
- O-methyltransferase penC (EC 2.1.1.-), 1 protein
- Short chain dehydrogenase penD (EC 1.1.1.-), 1 protein: yaequinolone D + NADPH + H(+) = penigequinolone A + NADP(+) + H2O; yaequinolone D + NADPH + H(+) = penigequinolone B + NADP(+) + H2O
- FAD-dependent monooxygenase penE (EC 1.-.-.-), 1 protein: [(1'E)-3'-hydroxy-3',7'-dimethylocta-1',6'-dien-1'-yl]-quinolinone B + NADPH + O2 + H(+) = [(1'E)-5'-(3',3'-dimethyloxiran-2'-yl)-3'-hydroxy-3'-methylpent-1'-en-1'-yl]-quinolinone B + NADP(+) + H2O
- Quinolone epoxide rearrangement protein penF (EC 4.2.1.-), 1 protein: [(1'E)-5'-(3',3'-dimethyloxiran-2'-yl)-3'-hydroxy-3'-methylpent-1'-en-1'-yl]-quinolinone B = yaequinolone D
- Prenyltransferase penG (EC 2.5.1.-), 1 protein: yaequinolone E + dimethylallyl diphosphate + H2O = [(1'E)-3'-hydroxy-3',7'-dimethylocta-1',6'-dien-1'-yl]-quinolinone B + diphosphate
- FAD-linked oxidoreductase penH (EC 1.1.99.-), 1 protein: peniprequinolone + A = yaequinolone E + AH2
- Prenyltransferase penI (EC 2.5.1.-), 1 protein: quinolinone B + dimethylallyl diphosphate = peniprequinolone + diphosphate
- Epoxide hydrolase penJ (EC 3.-.-.-), 1 protein: [(1'E)-5'-(3',3'-dimethyloxiran-2'-yl)-3'-hydroxy-3'-methylpent-1'-en-1'-yl]-quinolinone B = yaequinolone C
- O-methyltransferase penK (EC 2.1.1.-), 1 protein
- Cyclopenase penL (EC 4.1.99.-), 1 protein: (-)-cyclopenine = viridicatin + methyl isocyanate + H(+); (-)-4'-methoxycyclopenine = 4'-methoxyviridicatin + methyl isocyanate + H(+)
- Iron/alpha-ketoglutarate-dependent dioxygenase penM (EC 1.14.11.-), 1 protein: (-)-cyclopeptine + 2-oxoglutarate + O2 = (Z)-dehydrocyclopeptine + succinate + CO2 + H2O; (Z)-dehydrocyclopeptine + 2-oxoglutarate + O2 = (-)-cyclopenine + succinate + CO2; (-)-4'-methoxycyclopeptine + 2-oxoglutarate + O2 = (Z)-4'-methoxydehydrocyclopeptine + succinate + CO2 + H2O; (Z)-4'-methoxydehydrocyclopeptine + 2-oxoglutarate + O2 = (-)-4'-methoxycyclopenine + succinate + CO2
- Nonribosomal peptide synthetase penN (EC 6.3.2.-, 6.3.2.40), 1 protein: O-methyl-L-tyrosine + anthranilate + S-adenosyl-L-methionine + 2 ATP = (-)-4'-methoxycyclopeptine + 2 AMP + S-adenosyl-L-homocysteine + 2 diphosphate + 2 H(+); anthranilate + L-phenylalanine + S-adenosyl-L-methionine + 2 ATP = cyclopeptine + 2 AMP + S-adenosyl-L-homocysteine + 2 diphosphate + 2 H(+)
- Arginine-containing cyclodipeptide synthase pthA (EC 6.3.2.-), 1 protein: L-aspartyl-tRNA(Asp) + L-arginyl-tRNA(Arg) = cyclo(L-arginyl-L-aspartyl) + tRNA(Asp) + tRNA(Arg) + 2 H(+)
- Methyltransferase/ribosomally synthesized type II borosin cyclic peptide precursor pgiMA1 (EC 2.1.1.-), 1 protein
- Highly reducing polyketide synthase phiA (EC 2.3.1.-), 1 protein
- Dimerizing cyclase phiC (EC 5.-.-.-), 1 protein: 2 [4-(deca-1,8-diyl)-2,5-dioxo-2,5-dihydro-3-furanyl]acetate + H(+) = 2-[(1R,8S,14R,15R)-11-hydroxy-14,15-bis[(6E)-oct-6-en-1-yl]-3,5,9-trioxo-4,10-dioxatetracyclo[9.4.0.0(2,6).0(8,12)]pentadeca-2(6),12-dien-8-yl]acetate + CO2
- O-methyltransferase phiE (EC 2.1.3.-), 1 protein: phomoidride A + S-adenosyl-L-methionine = (-)-phomoidride B + methanol + S-adenosyl-L-homocysteine + H(+)
- Alkylcitrate synthase phiJ (EC 2.3.3.-), 1 protein: (2E,10E)-dode-2,10-dicenoyl-CoA + oxaloacetate + H2O = (4E,11E)-2-hydroxytrideca-4,11-dien-1,2,3-tricarboxylate + CoA + H(+)
- Alpha-ketoglutarate-dependent dioxygenase phiK (EC 1.-.-.-), 1 protein: 2-[(1R,8S,14R,15R)-11-hydroxy-14,15-bis[(6E)-oct-6-en-1-yl]-3,5,9-trioxo-4,10-dioxatetracyclo[9.4.0.0(2,6).0(8,12)]pentadeca-2(6),12-dien-8-yl]acetate + 3 2-oxoglutarate + 3 O2 = phomoidride A + 3 succinate + 3 CO2 + H2O
- Atrochrysone carboxyl ACP thioesterase phlA (EC 3.1.2.-), 1 protein: (3R)-atrochrysone 2-carbonyl-[ACP] + H2O = (3R)-atrochrysone 2-carboxylate + holo-[ACP] + H(+)
- Fasciclin partner protein phlB, 1 protein
- Multicopper oxidase phlC (EC 1.10.3.18), 1 protein: 4 (R)-torosachrysone + O2 = 2 phlegmacin + 2 H2O + 2 H(+)
- Atrochrysone carboxylic acid synthase phlD (EC 2.3.1.-), 1 protein: holo-[ACP] + 8 malonyl-CoA + 8 H(+) = (3R)-atrochrysone 2-carbonyl-[ACP] + 8 CO2 + 8 CoA + 2 H2O
- Hybrid PKS-NRPS synthetase phm1 (EC 2.3.1.-, 6.3.2.-), 1 protein
- Trans-enoyl reductase phm4 (EC 1.-.-.-), 1 protein
- Methyltransferase phm5 (EC 2.1.1.-), 1 protein
- Diels-Alderase phm7 (EC 5.5.1.-), 1 protein
- Non-reducing polyketide synthase phnA (EC 2.3.1.-), 1 protein: 6 malonyl-CoA + acetyl-CoA + 5 H(+) = 3,6,7,9-tetrahydroxy-3-methyl-2,3-dihydro-1H-naphtho[2,1-b]pyran-1-one + 6 CO2 + 7 CoA + H2O
- FAD-dependent monooxygenase phnB (EC 1.-.-.-), 1 protein: 3,6,7,9-tetrahydroxy-3-methyl-2,3-dihydro-1H-naphtho[2,1-b]pyran-1-one + NADPH + O2 + H(+) = 2,3,4,7,9-pentahydroxy-6-methyl-1H-phenalen-1-one + NADP(+) + 2 H2O
- O-methyltransferase phnC (EC 2.1.1.-), 1 protein: (2'R)-atrovenetin + S-adenosyl-L-methionine = deoxyherqueinone + S-adenosyl-L-homocysteine + H(+)
- Dehydratase phnD (EC 1.-.-.-), 1 protein
- Prenyltransferase phnF (EC 2.5.1.-), 1 protein: 2,3,4,7,9-pentahydroxy-6-methyl-1H-phenalen-1-one + dimethylallyl diphosphate = 2,4,7,9-tetrahydroxy-6-methyl-8-(2-methylbut-3-en-2-yl)-1-oxo-1H-phenalen-3-ol + diphosphate
- Oxidoreductase phnG (EC 1.-.-.-), 1 protein: deoxyherqueinone + NADPH + O2 + H(+) = herqueinone + NADP(+) + H2O
- Hydroalkoxylation enzyme phnH (EC 4.-.-.-), 1 protein: 2,4,7,9-tetrahydroxy-6-methyl-8-(2-methylbut-3-en-2-yl)-1-oxo-1H-phenalen-3-ol = (2'R)-atrovenetin
- FAD-dependent monooxygenase phqK (EC 1.-.-.-), 1 protein
- Monooxygenase CPUR_05417 (EC 1.-.-.-), 1 protein
- Short chain dehydrogenase/reductase CPUR_05418 (EC 1.1.1.-), 1 protein
- Cytochrome P450 monooxygenase CPUR_05419 (EC 1.14.13.-), 1 protein
- Cytochrome P450 monooxygenase tcpC (EC 1.-.-.-), 1 protein
- Glutathione S-transferase tcpG (EC 2.5.1.18), 1 protein: RX + glutathione = an S-substituted glutathione + a halide anion + H(+)
- Probable aminotransferase tcpI (EC 2.6.1.-), 1 protein
- Gamma-glutamyl cyclotransferase gliK (EC 4.3.2.9), 1 protein: an alpha-(gamma-L-glutamyl)-L-amino acid = 5-oxo-L-proline + an L-alpha-amino acid
- N-methyltransferase tcpN (EC 2.1.1.-), 1 protein
- Nonribosomal peptide synthetase tcpP (EC 6.3.2.-), 1 protein
- Thioredoxin reductase tcpT (EC 1.8.1.-), 1 protein
- Non-reducing polyketide synthase pksPT (EC 2.3.1.-), 1 protein
- Non-reducing polyketide synthase pigA (EC 2.3.1.-), 1 protein
- Short chain dehydrogenase pigC (EC 1.1.1.-), 1 protein
- O-acyltransferase pigD (EC 2.3.1.-), 1 protein
- Aldo-keto reductase pigE (EC 1.-.-.-), 1 protein
- FAD-dependent oxidoreductase pigF (EC 1.21.-.-), 1 protein
- Esterase pigG (EC 3.1.2.-), 1 protein
- Dehydrogenase pigH (EC 1.-.-.-), 1 protein
- Fatty acid synthase alpha subunit pigJ (EC 2.3.1.86, 1.1.1.100, 2.3.1.41), 1 protein: acetyl-CoA + n malonyl-CoA + 2n NADPH + 4n H(+) = a long-chain-acyl-CoA + n CoA + n CO2 + 2n NADP(+).; a fatty acyl-[ACP] + malonyl-[ACP] + H(+) = a 3-oxoacyl-[ACP] + holo-[ACP] + CO2; a (3R)-hydroxyacyl-[ACP] + NADP(+) = a 3-oxoacyl-[ACP] + NADPH + H(+)
- Fatty acid synthase beta subunit pigK (EC 2.3.1.86, 3.1.2.14, 2.3.1.39, 4.2.1.59, 1.3.1.9, 2.3.1.38), 1 protein: acetyl-CoA + n malonyl-CoA + 2n NADPH + 4n H(+) = a long-chain-acyl-CoA + n CoA + n CO2 + 2n NADP(+).; holo-[ACP] + acetyl-CoA = acetyl-[ACP] + CoA; holo-[ACP] + malonyl-CoA = malonyl-[ACP] + CoA; a (3R)-hydroxyacyl-[ACP] = a (2E)-enoyl-[ACP] + H2O; a 2,3-saturated acyl-[ACP] + NAD(+) = a (2E)-enoyl-[ACP] + NADH + H(+); (9Z)-octadecenoyl-[ACP] + H2O = (9Z)-octadecenoate + holo-[ACP] + H(+)
- O-acetyltransferase pigM (EC 2.3.1.-), 1 protein
- FAD-dependent monooxygenase pigN (EC 1.-.-.-), 1 protein
- Acetyltransferase pigO (EC 2.3.1.-), 1 protein
- Aldo-keto reductase MYCFIDRAFT_156381 (EC 1.-.-.-), 1 protein
- Atrochrysone carboxyl ACP thioesterase MYCFIDRAFT_190111 (EC 3.1.2.-), 1 protein: (3R)-atrochrysone 2-carbonyl-[ACP] + H2O = (3R)-atrochrysone 2-carboxylate + holo-[ACP] + H(+)
- Cytochrome P450 monooxygenase MYCFIDRAFT_204672 (EC 1.14.13.-), 1 protein
- Decarboxylase MYCFIDRAFT_34057 (EC 4.1.1.-), 1 protein: (3R)-atrochrysone 2-carboxylate + H(+) = (3R)-atrochrysone + CO2
- Anthrone oxygenase MYCFIDRAFT_34418 (EC 1.10.3.-), 1 protein: emodin anthrone + O2 = emodin + H2O + H(+)
- Short chain dehydrogenase MYCFIDRAFT_6125 (EC 1.1.1.-), 1 protein
- Aldo-keto reductase MYCFIDRAFT_87468 (EC 1.1.1.-), 1 protein
- Non-reducing polyketide synthase PKS8-1 (EC 2.3.1.-), 1 protein: holo-[ACP] + 8 malonyl-CoA + 8 H(+) = (3R)-atrochrysone 2-carbonyl-[ACP] + 8 CO2 + 8 CoA + 2 H2O
- Non-reducing polyketide synthase PvBS090_009107 (EC 2.3.1.-), 1 protein: 6 malonyl-CoA + acetyl-CoA + 6 H(+) = naphtopyrone YWA1 + 6 CO2 + 7 CoA + H2O
- Non-reducing polyketide synthase VdtA (EC 2.3.1.-), 1 protein: 7 malonyl-CoA + acetyl-CoA + 7 H(+) = 7,9,10-trihydroxy-3-(2-oxopropyl)-1H-benzo[g]isochromen-1-one + 7 CO2 + 8 CoA + 2 H2O
- Multicopper oxidase VdtB (EC 1.-.-.-), 1 protein: 4 semiviriditoxin + O2 = 2 (M)-viriditoxin + 2 H2O
- O-methyltransferase VdtC (EC 2.1.1.-), 1 protein: 7,9,10-trihydroxy-3-(2-oxopropyl)-1H-benzo[g]isochromen-1-one + S-adenosyl-L-methionine = 9,10-dihydroxy-7-methoxy-3-(2-oxopropyl)-1H-benzo[g]isochromen-1-one + S-adenosyl-L-homocysteine + H(+)
- Inactive carboxylesterase-like protein VdtD, 1 protein
- FAD-binding monooxygenase VdtE (EC 1.14.13.-), 1 protein: 9,10-dihydroxy-7-methoxy-3-(2-oxopropyl)-1H-benzo[g]isochromen-1-one + NADPH + O2 + H(+) = methyl 2-[(3S)-9,10-dihydroxy-7-methoxy-1-oxo-1H,3H,4H-naphtho[2,3-c]pyran-3-yl]acetate + NADP(+) + H2O; (3S)-9,10-dihydroxy-7-methoxy-3-(2-oxopropyl)-1H,3H,4H-naphtho[2,3-c]pyran-1-one + NADPH + O2 + H(+) = semiviriditoxin + NADP(+) + H2O
- Short-chain dehydrogenase/reductase VdtF (EC 1.-.-.-), 1 protein: methyl 2-[(3S)-9,10-dihydroxy-7-methoxy-1-oxo-1H,3H,4H-naphtho[2,3-c]pyran-3-yl]acetate + AH2 = semiviriditoxin + A; 9,10-dihydroxy-7-methoxy-3-(2-oxopropyl)-1H-benzo[g]isochromen-1-one + AH2 = (3S)-9,10-dihydroxy-7-methoxy-3-(2-oxopropyl)-1H,3H,4H-naphtho[2,3-c]pyran-1-one + A
- Indoleamine 2,3-dioxygenase qulI (EC 1.13.11.52), 1 protein: D-tryptophan + O2 = N-formyl-D-kynurenine; L-tryptophan + O2 = N-formyl-L-kynurenine
- Polyketide synthase-nonribosomal peptide synthetase pnltA (EC 2.3.1.-, 6.3.2.-), 1 protein
- Trans-enoyl reductase pnltB (EC 1.-.-.-), 1 protein
- Cytochrome P450 monooxygenase pnltC (EC 1.-.-.-), 1 protein
- Methyltransferase/ribosomally synthesized type I borosin cyclic peptide precursor pocMA (EC 2.1.1.-), 1 protein
- Highly reducing polyketide synthase poxF (EC 2.3.1.-), 1 protein
- Highly reducing polyketide synthase pspA (EC 2.3.1.-), 1 protein: 9 malonyl-CoA + acetyl-CoA + S-adenosyl-L-methionine + 13 NADPH + 20 H(+) = soppiline A + S-adenosyl-L-homocysteine + 9 CO2 + 13 NADP(+) + 10 CoA + 7 H2O
- Type III polyketide synthase pspB (EC 2.3.1.-), 1 protein: 11 malonyl-CoA + acetyl-CoA + S-adenosyl-L-methionine + 12 NADPH + 22 H(+) = soppiline B + S-adenosyl-L-homocysteine + 12 CO2 + 12 NADP(+) + 12 CoA + 8 H2O
- Cytochrome P450 monooxygenase pspC (EC 1.-.-.-), 1 protein: soppiline B + 3 reduced [NADPH--hemoprotein reductase] + 3 O2 = soppiline C + 3 oxidized [NADPH--hemoprotein reductase] + 4 H2O + 4 H(+)
- Phenyllactate UDP-glucosyltransferase 1 (EC 2.4.1.399), 1 protein: (R)-3-phenyllactate + UDP-alpha-D-glucose = (R)-3-phenyllactyl-beta-D-glucose + UDP
- Hybrid PKS-NRPS synthetase pvhA (EC 2.3.1.-, 6.3.2.-), 1 protein
- Diels-Alderase pvhB (EC 5.5.1.-), 1 protein
- Trans-enoyl reductase pvhC (EC 1.-.-.-), 1 protein
- Methyltransferase pvhD (EC 2.1.1.-), 1 protein
- Cytochrome P450 monooxygenase pvhE (EC 1.-.-.-), 1 protein
- Hybrid PKS-NRPS synthetase pyvA (EC 2.3.1.-, 6.3.2.-), 1 protein
- Cytochrome P450 monooxygenase pyvB (EC 1.14.14.-), 1 protein
- FAD-dependent monooxygenase pyvC (EC 1.-.-.-), 1 protein
- Hydrolase pyvD (EC 3.1.1.-), 1 protein
- FAD-linked oxidoreductase pyvE (EC 1.1.1.-), 1 protein
- Dehydrogenase pyvF (EC 1.1.-.-), 1 protein
- O-methyltransferase pyvH (EC 2.1.1.-), 1 protein
- Nonribosomal peptide synthetase ungA (EC 6.3.2.-), 1 protein
- Alanine racemase ungC (EC 5.1.1.1), 1 protein: L-alanine = D-alanine
- Unguisins hydrolase ungD (EC 3.4.-.-), 1 protein
- Flavin-dependent halogenase radH (EC 1.14.14.-), 1 protein
- Cytochrome P450 monooxygenase radP (EC 1.-.-.-), 1 protein
- Non-reducing polyketide synthase rads2 (EC 2.3.1.-), 1 protein
- Reducing polyketide synthase rads1 (EC 2.3.1.-), 1 protein
- Non-reducing polyketide synthase rdc1 (EC 2.3.1.-), 1 protein
- Flavin-dependent halogenase rdc2 (EC 1.14.14.-), 1 protein
- Cytochrome P450 monooxygenase rdc4 (EC 1.-.-.-), 1 protein
- Reducing polyketide synthase rdc5 (EC 2.3.1.-), 1 protein
- Aldo-keto reductase NECHADRAFT_45914 (EC 1.1.1.-), 1 protein
- Nonribosomal peptide synthetase 30 (EC 6.3.2.-), 1 protein
- Highly reducing polyketide synthase sarcA (EC 2.3.1.-), 1 protein
- Type III polyketide synthase sarcB (EC 2.3.1.-), 1 protein
- FAD-dependent monooxygenase sarcC (EC 1.14.13.-), 1 protein
- Non-reducing polyketide synthase ustP (EC 2.3.1.-), 1 protein: 6 malonyl-CoA + acetyl-CoA + 6 H(+) = naphtopyrone YWA1 + 6 CO2 + 7 CoA + H2O
- Probable O-methyltransferase ustE (EC 2.1.1.-), 1 protein
- Laccase ustL (EC 1.10.3.-), 1 protein: 4 norrubrofusarin + O2 = 2 ustilaginoidin A + 2 H2O
- Polyketide methyltransferase ustM (EC 2.1.1.-), 1 protein
- Dehydratase ustZ (EC 1.-.-.-), 1 protein: naphtopyrone YWA1 = norrubrofusarin + H2O + H(+)
- Terpene cyclase spdB (EC 4.2.3.-), 1 protein
- Multifunctional aromatic prenyl transferase spdE (EC 2.5.1.-), 1 protein
- Oxidoreductase spdH (EC 1.-.-.-), 1 protein
- Cytochrome P450 monooxygenase spdJ (EC 1.-.-.-), 1 protein
- FAD-dependent monooxygenase spdM (EC 1.-.-.-), 1 protein
- Cytochrome P450 monooxygenase spdQ (EC 1.-.-.-), 1 protein
- Methyltransferase/ribosomally synthesized type I borosin cyclic peptide precursor sveMA (EC 2.1.1.-), 1 protein
- Diels-Alderase tas3 (EC 5.5.1.-), 1 protein: (2S)-3-[(2S)-3,5-dioxo-4-[(2E,4R,6R,8E,10E,12E)-4,6,12-trimethyltetradeca-2,8,10,12-tetraenoyl]pyrrolidin-2-yl]-2-hydroxy-2-methylpropanoate = sch 210972; (2R)-3-[(2S)-3,5-dioxo-4-[(2E,4R,6R,8E,10E,12E)-4,6,12-trimethyltetradeca-2,8,10,12-tetraenoyl]pyrrolidin-2-yl]-2-hydroxy-2-methylpropanoate = sch 210971
- 4-hydroxy-4-methyl-2-oxoglutarate aldolase tasA (EC 4.1.3.17), 1 protein: 4-hydroxy-4-methyl-2-oxoglutarate = 2 pyruvate
- Trans-enoyl reductase tasC (EC 1.-.-.-), 1 protein: (2S,4S)-4-hydroxy-4-methylglutamate + 8 malonyl-CoA + 3 S-adenosyl-L-methionine + 8 NADPH + ATP + 11 H(+) = (2S)-3-[(2S)-3,5-dioxo-4-[(2E,4R,6R,8E,10E,12E)-4,6,12-trimethyltetradeca-2,8,10,12-tetraenoyl]pyrrolidin-2-yl]-2-hydroxy-2-methylpropanoate + AMP + 3 S-adenosyl-L-homocysteine + 8 CO2 + diphosphate + 8 NADP(+) + 8 CoA + 6 H2O; (2S,4R)-4-hydroxy-4-methylglutamate + 8 malonyl-CoA + 3 S-adenosyl-L-methionine + 8 NADPH + ATP + 11 H(+) = (2R)-3-[(2S)-3,5-dioxo-4-[(2E,4R,6R,8E,10E,12E)-4,6,12-trimethyltetradeca-2,8,10,12-tetraenoyl]pyrrolidin-2-yl]-2-hydroxy-2-methylpropanoate + AMP + 3 S-adenosyl-L-homocysteine + 8 CO2 + diphosphate + 8 NADP(+) + 8 CoA + 6 H2O
- Aminotransferase tasG (EC 2.6.1.-), 1 protein
- Hybrid PKS-NRPS synthetase tasS (EC 2.3.1.-, 6.3.2.-), 1 protein: (2S,4S)-4-hydroxy-4-methylglutamate + 8 malonyl-CoA + 3 S-adenosyl-L-methionine + 8 NADPH + ATP + 11 H(+) = (2S)-3-[(2S)-3,5-dioxo-4-[(2E,4R,6R,8E,10E,12E)-4,6,12-trimethyltetradeca-2,8,10,12-tetraenoyl]pyrrolidin-2-yl]-2-hydroxy-2-methylpropanoate + AMP + 3 S-adenosyl-L-homocysteine + 8 CO2 + diphosphate + 8 NADP(+) + 8 CoA + 6 H2O
- Hybrid PKS-NRPS synthetase thnA (EC 2.3.1.-, 6.3.2.-), 1 protein: malate + 6 malonyl-CoA + acetyl-CoA + 2 AH2 + 2 S-adenosyl-L-methionine + 5 NADPH + 9 H(+) = trihazone A + 2 A + 2 S-adenosyl-L-homocysteine + 6 CO2 + 5 NADP(+) + 7 CoA + 6 H2O
- 2-oxoglutarate-dependent dioxygenase thnC (EC 1.14.11.-), 1 protein: trihazone A + 2-oxoglutarate + O2 + H(+) = trihazone D + succinate + 2 CO2 + H2O
- Trans-enoyl reductase thnE (EC 1.-.-.-), 1 protein: malate + 6 malonyl-CoA + acetyl-CoA + 2 AH2 + 2 S-adenosyl-L-methionine + 5 NADPH + 9 H(+) = trihazone A + 2 A + 2 S-adenosyl-L-homocysteine + 6 CO2 + 5 NADP(+) + 7 CoA + 6 H2O
- Partially reducing polyketide synthase tpeA (EC 2.3.1.-), 1 protein
- Non-reducing polyketide synthase tpeB (EC 2.3.1.-), 1 protein
- Cytochrome P450 monooxygenase tpeC (EC 1.14.-.-), 1 protein
- 3-methylorcinaldehyde synthase tropA (EC 2.3.1.-), 1 protein
- FAD-dependent monooxygenase tropB (EC 1.-.-.-), 1 protein
- 2-oxoglutarate-dependent dioxygenase tropC (EC 1.14.-.-), 1 protein
- Cytochrome P450 monooxygenase tropD (EC 1.-.-.-), 1 protein
- Short-chain dehydrogenase/reductase tropE (EC 1.1.1.-), 1 protein
- Esterase tropF (EC 3.1.2.-), 1 protein
- Short-chain dehydrogenase/reductase tropG (EC 1.1.1.-), 1 protein
- Aldehyde dehydrogenase tropH (EC 1.2.1.3), 1 protein: an aldehyde + NAD(+) + H2O = a carboxylate + NADH + 2 H(+)
- Hydrolase tropI (EC 3.1.1.-), 1 protein
- Decarboxylase tropJ (EC 1.-.-.-), 1 protein
- Highly reducing polyketide synthase tstA (EC 2.3.1.-), 1 protein
- Dimerizing cyclase tstC (EC 5.-.-.-), 1 protein: 2 [4-(deca-1,8-diyl)-2,5-dioxo-2,5-dihydro-3-furanyl]acetate + H(+) = 2-[(1R,8S,14R,15R)-11-hydroxy-14,15-bis[(6E)-oct-6-en-1-yl]-3,5,9-trioxo-4,10-dioxatetracyclo[9.4.0.0(2,6).0(8,12)]pentadeca-2(6),12-dien-8-yl]acetate + CO2
- O-methyltransferase tstE (EC 2.1.3.-), 1 protein: phomoidride A + S-adenosyl-L-methionine = (-)-phomoidride B + methanol + S-adenosyl-L-homocysteine + H(+)
- Alkylcitrate synthase tstJ (EC 2.3.3.-), 1 protein: (2E,10E)-dode-2,10-dicenoyl-CoA + oxaloacetate + H2O = (4E,11E)-2-hydroxytrideca-4,11-dien-1,2,3-tricarboxylate + CoA + H(+)
- Thioesterase-like protein TwmA (EC 3.1.2.-), 1 protein
- Polyketide synthase-nonribosomal peptide synthetase TwmB (EC 6.3.2.-), 1 protein: 5-aminopentanoate + 7 malonyl-CoA + acetyl-CoA + 11 NADPH + 17 H(+) = wortmanamide A + 7 CO2 + 11 NADP(+) + 8 CoA + 6 H2O; 5-aminopentanoate + 8 malonyl-CoA + acetyl-CoA + 13 NADPH + 20 H(+) = wortmanamide B + 8 CO2 + 13 NADP(+) + 9 CoA + 7 H2O
- Cytochrome P450 monooxygenase TwmD (EC 1.-.-.-), 1 protein
- Trans-enoyl reductase TwmE (EC 1.-.-.-), 1 protein
- Wortmanamides biosynthesis cluster protein C, 1 protein
- Non-reducing polyketide synthase uncA (EC 2.3.1.-), 1 protein: D-alanyl-[D-alanyl-carrier protein] + 3 malonyl-CoA + 2 H(+) = (8R)-2,4-dihydroxy-8-methyl isoindolinone + holo-[D-alanyl-carrier protein] + 3 CO2 + 3 CoA + H2O
- Nonribosomal peptide synthetase uncD (EC 6.2.1.54), 1 protein: holo-[D-alanyl-carrier protein] + D-alanine + ATP = D-alanyl-[D-alanyl-carrier protein] + AMP + diphosphate
- Alanine racemase uncE (EC 5.1.1.1), 1 protein: L-alanine = D-alanine
- Cystathionine gamma-synthase-like protein uncF (EC 2.5.1.-), 1 protein: (8R)-2,4-dihydroxy-8-methyl isoindolinone + O-acetyl-L-homoserine = O-isoindolinone-L-homoserine + acetate + H(+)
- Amide-bond synthetase uncG (EC 6.2.1.-), 1 protein: L-leucyl-(O-isoindolinone)-D-homoserine + L-alanyl-L-glutamine + ATP = L-Leu-D-Isd-L-Ala-L-Gln + AMP + diphosphate + H(+)
- Peptidase uncH (EC 3.4.14.-), 1 protein: L-Leu-D-Isd-L-Ala-L-Gln + H2O = isoindolamide B + L-leucine; L-leucyl-(O-isoindolinone)-L-homoserine + H2O = O-isoindolinone-L-homoserine + L-leucine; L-leucyl-(O-isoindolinone)-D-homoserine + H2O = O-isoindolinone-D-homoserine + L-leucine
- Epimerase uncI (EC 5.1.1.-), 1 protein: L-leucyl-(O-isoindolinone)-L-homoserine = L-leucyl-(O-isoindolinone)-D-homoserine
- ATP-grasp enzyme uncJ (EC 6.3.2.-), 1 protein: L-glutamine + L-alanine + ATP = L-alanyl-L-glutamine + ADP + phosphate + H(+)
- ATP-grasp enzyme uncK (EC 6.3.2.-), 1 protein: O-isoindolinone-L-homoserine + L-leucine + ATP = L-leucyl-(O-isoindolinone)-L-homoserine + ADP + phosphate + H(+)
- Nonribosomal peptide synthetase ungA' (EC 6.3.2.-), 1 protein
- Alanine racemase ungC' (EC 5.1.1.1), 1 protein: L-alanine = D-alanine
- Unguisins hydrolase ungD' (EC 3.4.-.-), 1 protein
- Methyltransferase ungE' (EC 2.1.1.-), 1 protein
- Highly reducing polyketide synthase virA (EC 2.3.1.-), 1 protein
- Short-chain dehydrogenase virB (EC 1.1.1.-), 1 protein
- Cupin-domain-containing oxidoreductase virC (EC 1.-.-.-), 1 protein
- Short-chain dehydrogenase virD (EC 1.1.1.-), 1 protein
- Cytochrome P450 monooxygenase virE (EC 1.-.-.-), 1 protein
- FAD-linked oxidoreductase virF (EC 1.-.-.-), 1 protein
- Short chain dehydrogenase virG (EC 1.1.1.-), 1 protein
- Probable oxidoreductase virH (EC 1.-.-.-), 1 protein
- FAD-linked oxidoreductase virI (EC 1.-.-.-), 1 protein
- Short chain dehydrogenase virK (EC 1.-.-.-), 1 protein
- Short chain dehydrogenase virL (EC 1.1.1.-), 1 protein
- Fatty acid hydroxylase vlmA (EC 1.-.-.-), 1 protein
- Verlamelin biosynthesis protein B, 1 protein
- AMP-dependent ligase vlmC (EC 6.3.2.-), 1 protein
- Nonribosomal peptide synthetase vlms (EC 6.3.2.-), 1 protein

Pathway: Secondary metabolite biosynthesis. (part 4 of 4)
